Pathway figure: MoCL-GAT framework
Paper: Molecular contrastive learning with graph attention network (MoCL-GAT) for enhanced molecular representation. Alperen Dalkıran, et al. BMC Bioinformatics. 2026;27(NA). PMC13185379, F1

Caption: Overview of the MoCL-GAT framework. A The self-supervised pre-training phase operates on two parallel objectives. In the local pathway (top), an anchor node (blue) and a negative node (red) are sampled from the graph. Augmented views are generated from their respective subgraphs, creating a positive pair and a negative view. These are processed by a GAT to generate local embeddings. A contrastive loss (LINCE) is then applied within the embedding space to attract positive pairs and push them from negative ones. In the global pathway (bottom), the entire graph is processed by a GAT to produce a global graph embedding, which is used by an FFN to predict a vector of RDKit descriptors. The Mean Squared Error loss (LM) is calculated against the true descriptors. Both losses are combined (LCOM) to train the model. B In the supervised fine-tuning phase, the pre-trained GAT encoder generates embeddings from input molecules, which are fed into a task-specific FFN for downstream predictions
